Source: MetaCyc pathway diagram

Processes:
1. H+ + H2O + 5-nitroanthranilate => ammonium + 5-nitrosalicylate
   catalysed by: NaaA
2. O2 + 5-nitrosalicylate => 4-nitro-6-oxohepta-2,4-dienedioate + H+
3. 4-nitro-6-oxohepta-2,4-dienedioate => nitrite + 2-oxo-3-(5-oxofuran-2-ylidene)propanoate
4. H2O + 2-oxo-3-(5-oxofuran-2-ylidene)propanoate => 3-maleylpyruvate + H+
   catalysed by: NaaC
5. 3-maleylpyruvate => 3-fumarylpyruvate
   catalysed by: maleylpyruvate cis-trans isomerase; NagL
6. 3-fumarylpyruvate + H2O => pyruvate + H+ + fumarate
   catalysed by: NagK; NaaD

Pathway name: 5-nitroanthranilate degradation

Identifier: PWY-7044
